Biosynthesis of argyrin A, argyrin B, argyrin C, argyrin G and 1 more in Cystobacter sp. SBCb004

Organism: Cystobacter sp. SBCb004 (NCBI taxon 764904)
Biosynthetic class: NRPS, Type I (thioesterases arg3 (Type I); release by macrolactamization)
Locus: MK047651.1. Evidence linking the locus to the compound: Knock-out studies; Heterologous expression
Annotation: completeness complete, quality questionable.

Compounds
- argyrin A: C40H44N10O8S1, 824.3065 Da; SMILES COc1cccc2[NH]cc(CC3NC(=O)C(NC(=O)c4nc(sc4)C(C)NC(=O)CN(C)C(=O)C(=C)NC(=O)C(C)NC(=O)CNC3=O)Cc3c[NH]c4ccccc43)c12; bioactivity: Antibiotic (antibacterial), Cytotoxicity, Antibiotic (antibacterial) (tested, not observed); structure evidence: MS/MS [doi:10.7164/antibiotics.55.715]; database ids pubchem:9940787, chemspider:8116406
- argyrin B: C41H46N10O8S1, 838.3221 Da; SMILES O=C(CN(C)C(C(NC([C@@H](CC)NC(CNC([C@H](CC1=CNC2=C1C(OC)=CC=C2)N3)=O)=O)=O)=C)=O)N[C@H](C)C4=NC(C(N[C@@H](CC5=CNC6=C5C=CC=C6)C3=O)=O)=CS4; structure evidence: MS/MS [doi:10.7164/antibiotics.55.715]
- argyrin C: C41H46N10O8S1, 838.3221 Da; SMILES O=C(CN(C)C(C(NC([C@@H](C)NC(CNC([C@H](CC1=C(C)NC2=C1C(OC)=CC=C2)N3)=O)=O)=O)=C)=O)N[C@H](C)C4=NC(C(N[C@@H](CC5=CNC6=C5C=CC=C6)C3=O)=O)=CS4; structure evidence: MS/MS [doi:10.7164/antibiotics.55.715]
- argyrin G: C41H46N10O9S1, 854.3170 Da; SMILES O=C(CN(C)C(C(NC([C@@H](CC)NC(CNC([C@H](CC1=CNC2=C1C(OC)=CC=C2)N3)=O)=O)=O)=C)=O)N[C@H](CO)C4=NC(C(N[C@@H](CC5=CNC6=C5C=CC=C6)C3=O)=O)=CS4; structure evidence: MS/MS [doi:10.7164/antibiotics.55.715]
- argyrin I: C40H44N10O7S1, 808.3115 Da; SMILES O=C(CN(C)C(C(NC([C@@H](CC)NC(CNC([C@H](CC1=CNC2=C1C=CC=C2)N3)=O)=O)=O)=C)=O)N[C@H](C)C4=NC(C(N[C@@H](CC5=CNC6=C5C=CC=C6)C3=O)=O)=CS4; structure evidence: MS/MS [doi:10.1021/acssynbio.9b00023]

Assembly line
Module 1 on arg2 (NRPS type1): adenylation selecting alanine, valine, 2-Aminobutyric acid [Structure-based inference] - epimerase. inactive
Module 2 on arg2 (NRPS type1): condensation (DCL) - adenylation selecting serine [Feeding study]. inactive
Module 3 on arg2 (NRPS type1): condensation - adenylation selecting glycine [Structure-based inference] - methyltransferase. inactive
Module 4 on arg3 (NRPS type1): condensation (LCL) - adenylation selecting alanine, serine, glycine [Structure-based inference]. inactive
Module 5 on arg3 (NRPS type1): condensation (Heterocyclization) - adenylation selecting cysteine [Structure-based inference] - oxidase. inactive
Module 6 on arg3 (NRPS type1): condensation (LCL) - adenylation selecting tryptophan [Structure-based inference]. inactive
Module 7 on arg3 (NRPS type1): condensation (LCL) - adenylation selecting tryptophan [Structure-based inference]. inactive
Module 8 on arg3 (NRPS type1): condensation (LCL) - adenylation selecting glycine [Structure-based inference]. inactive

Genes, in cluster order
- arg1 (QCE43601.1): radical SAM-dependent methyltransferase. predicted role: other
- arg2 (QCE43602.1): nonribosomal peptide synthetase (NRPS), subunit 1. predicted role: biosynthetic; domain order AMP-binding - PCP - Epimerization - TIGR01720 - Condensation_DCL - AMP-binding - PCP - Condensation_DCL - AMP-binding - nMT - PCP
- arg3 (QCE43603.1): nonribosomal peptide synthetase (NRPS), subunit 2. predicted role: biosynthetic; domain order Condensation_LCL - AMP-binding - PCP - Heterocyclization - AMP-binding - PCP - Condensation_LCL - AMP-binding - PCP - Condensation_LCL - AMP-binding - PCP - Condensation_LCL - AMP-binding - PCP - Thioesterase
- arg4 (QCE43604.1): O-methyltransferase. predicted role: biosynthetic, additional
- arg5 (QCE43605.1): tryptophan 2,3-dioxygenase

References: doi:10.7164/antibiotics.55.715, doi:10.7164/antibiotics.55.543, doi:10.1021/acssynbio.9b00023